Signed pathway graph from BioCarta. Organism: Homo sapiens.

- SNCA activates or gives rise to (+) Lewy Body; SNCA
- SNCA promotes (+) protein ubiquitination (process)
- Lewy Body promotes (+) cell death (process)
- SNCA/ubiquitin promotes (+) protein ubiquitination (process); degradation (process)
- PARK2 promotes (+) protein ubiquitination (process)

Genes (2): PRKN, SNCA

Pathway: alpha-synuclein and parkin-mediated proteolysis in parkinson`s disease